aqp7 (ZFIN:ZDB-GENE-030131-6461)
GO-CAM causal activity model. Organism: Danio rerio.

Annotated activities:
- aqp7 has glycerol transmembrane transporter activity [PMID 20149227]
- aqp7 has urea transmembrane transporter activity [PMID 20149227]
- aqp7 has water transmembrane transporter activity [PMID 20149227]